TAPI-2
organism not stated, Comparative Toxicogenomics Database, MeSH C099410

TAPI-2 results in decreased activity of protein:
- ADAM17 (PMID 22820758)
